Organism: Homo sapiens
Source: UniProt family, subfamily

Members (4):
- SLFN11, SLFN13, SLFN14, SLFN5

Category: Subgroup III